Signaling pathway of LH resist apoptosis and promote proliferation of freeze-thaw folliculars and granulosa cells by TGFB and its superfamily members
Protective effect of luteinizing hormone on frozen-thawed ovarian follicles and granulosa cells. Jie Chen, et al. PLoS One. 2025;20(1). PMC11731763, F9

(By figdraw)

Candidate Homo sapiens genes, from OCR of the figure and alias matching: GDF9, BMP15, FOXL2, LGR5
